Text mining of the figure suggests these Homo sapiens genes: IL23R, AHR, STAT3, MALT1, SMURF1, USP21, HECTD3, TRAF5, PDLIM2, SIAH1, SIAH2, VHL, NEDD4, NDFIP1, ITCH, USP1, USP4, USP15, USP19, UBR5

Caption: Ubiquitin pathway regulates IL-17A expression in Th17 cells. T cell receptor (TCR) ligation in the presence of IL-6, TGF-β, and IL-23 induces differentiation of naïve CD4+ T cells into Th17 cells through activation of key transcription factors, including RORγt, aryl hydrocarbon receptor (AHR), MALT1, and HIF-1α, which collectively drive IL-17A expression. Ubiquitin-mediated post-translational modifications tightly control this process. E3 ubiquitin ligases such as Itch and SMURF1 target RORγt for ubiquitination, thereby limiting chronic IL-17A production. In contrast, TRAF5 and NEDD4 promote IL-17A expression, supporting Th17 polarization. HECTD3 enhances Th17 pathogenicity by ubiquitinating STAT3 and MALT1, while SLIM/PDLIM2 facilitates proteasomal degradation of STAT3. SIAH1/2 stabilizes HIF-1α to promote Th17 differentiation, whereas the E3 ligase VHL paradoxically also contributes to Th17 development by ubiquitinating HIF-1α for degradation, reflecting the context-dependent roles of these factors. Deubiquitinases (DUBs) further fine-tune this regulatory network. DUBA interacts with UBR5 to modulate RORγt ubiquitination, acting as a negative regulator of IL-17A expression. Additional DUBs, including USP1, USP4, USP15, and USP17, contribute to the precise control of RORγt activity. USP21 stabilizes AHR, thereby indirectly enhancing Th17 differentiation. These findings underscore the complexity and specificity of ubiquitin-mediated regulation in IL-17A-driven immune responses, highlighting potential targets for therapeutic intervention in autoimmune diseases
Paper: Fine-tuning immunity: ubiquitin-dependent regulation of interleukin-17A expression by Th17 cells. Desh Raj, et al. Front Immunol. 2025;16(NA). PMC12355048, F1
Pathway figure: Ubiquitin pathway regulates IL-17A expression in Th17 cells
